Uridine31-in-tRNA (cpd28315) in ModelSEED biochemistry

formula C9H10N2O12P2R2, charge -2; SMILES *OP(=O)([O-])OC[C@H]1O[C@@H](n2ccc(=O)[nH]c2=O)[C@H](O)[C@@H]1OP(=O)([O-])O*

Synonyms: a uridine31 in tRNA; uridine(31) in tRNA

MetaCyc Uridine31-in-tRNA

Consumed in:
- Uridine31-in-tRNA <=> tRNA-pseudouridine-31 (rxn22952, EC 5.4.99.42)
- Uridine31-in-tRNA <=> pseudouridine(31) in tRNA (rxn51558)